sulfoacetaldehyde degradation III (MetaCyc pathway; reactions matched in BKMS-react)

1. isethionate + NADP+ = 2-sulfoacetaldehyde + NADPH + H+
   enzyme: sulfoacetaldehyde reductase (NADPH) (EC 1.1.1.313); sulfoacetaldehyde reductase (NADH) (EC 1.1.1.433)
   note: natural substrates
   ids: KEGG R02600; MetaCyc RXN-12148; BRENDA BR49436
Gene names in square brackets are Swiss-Prot proteins with that EC number.